Abca1-Apoa1-Snta1 complex
Organism: Mus musculus
Source: CORUM 5.0

Subunits:
- Abca1
- Apoa1
- Snta1